MNXR131952: maleimide hydrolase

Reaction: 2-(Carbamothioylamino)acetic acid (MNXM165658) = Thiohydantoin (MNXM169227) + H2O (WATER)
Mass and charge balanced.
Compounds:
- 2-(Carbamothioylamino)acetic acid (MNXM165658; sabiorkM:28701), C3H6N2O2S, charge 0, SMILES N=C(S)NCC(=O)O
- Thiohydantoin (MNXM169227; sabiorkM:28702), C3H4N2OS, charge 0, SMILES OC1=NC(S)=NC1
- H2O (WATER; mnx:WATER), H2O, charge 0, SMILES [H]O[H]
EC numbers: 3.5.2.16 (maleimide hydrolase)

The same reaction in each source database:
- SABIO-RK 13331: H2O + Thiohydantoin = 2-(Carbamothioylamino)acetic acid
